EC 2.4.1.165: N-acetylneuraminylgalactosylglucosylceramide beta-1,4-N-acetylgalactosaminyltransferase (BRENDA)
Reaction: UDP-N-acetyl-alpha-D-galactosamine + alpha-N-acetylneuraminyl-(2->3)-beta-D-galactosyl-(1->4)-beta-D-glucosyl-(1<->1)-ceramide = UDP + N-acetyl-beta-D-galactosaminyl-(1->4)-[alpha-N-acetylneuraminyl-(2->3)]-beta-D-galactosyl-(1->4)-beta-D-glucosyl-(1<->1)-ceramide
Class: Transferases > Glycosyltransferases > Hexosyltransferases
Synonyms: acetylgalactosaminyltransferase, uridine diphosphoacetylgalactosamine-acetylneuraminyl(alpha2-->3)galactosyl(beta1-->4)glucosyl beta1-->4-, beta-1,4-N-acetylgalactosyltransferase II, beta4GalNAc-T, beta4GalNAcT-II, CT GalNAc transferase, cytotoxic T cell GalNAc transferase, Galgt2, More, Sd(alpha) beta4GalNAcT-II, Sda-beta-1,4-N-acetylgalactosaminyltransferase, Sda-beta-GalNAc-transferase, UDP-GalNAc:beta1,4-N-acetylgalactosaminyltransferase

Takeya, A.; Hosomi, O.; Kogure, T. Identification and characterization of UDP-GalNAc: NeuAcalpha2-3Galbeta1-4Glc(NAc) beta 1-4(GalNAc to Gal)N-acetylgalactosaminyltransferase in human blood plasma (1987), J. Biochem., 101, 251-259.
Organisms: Homo sapiens
Substrates and products: UDP-N-acetyl-D-galactosamine + alpha-N-acetylneuraminyl-(2->3)-beta-D-galactosyl-(1->4)-beta-D-glucosyl-(1<->1)-ceramide -> UDP + N-acetyl-beta-D-galactosaminyl-(1->4)-[alpha-N-acetylneuraminyl-(2->3)]-beta-D-galactosyl-(1->4)-beta-D-glucosyl-(1<->1)-ceramide; UDP-N-acetyl-D-galactosamine + alpha1-acid glycoprotein -> UDP + N-acetylgalactosaminyl-alpha1-acid glycoprotein; UDP-N-acetyl-D-galactosamine + asialofetuin -> UDP + N-acetylgalactosaminylasialofetuin; UDP-N-acetyl-D-galactosamine + fetuin -> UDP + N-acetylgalactosaminylfetuin; UDP-N-acetyl-D-galactosamine + glycophorin A -> UDP + N-acetylgalactosaminyl glycophorin A (weak activity); UDP-N-acetyl-D-galactosamine + NeuAcalpha(2-3)Galbeta(1-4)Glc -> UDP + GalNAcbeta(1-4)(NeuAcalpha(2-3))Galbeta(1-4)Glc (i.e. 3'-sialyllactose)
Metals and ions: Mn2+ (requirement, Km: 16 mM)
Activators (+): Triton X-100
Inhibitors (-): ATP; Triton X-100 (weak)
KM: 0.055 mM for UDP-N-acetylgalactosamine; 1.1 mM for N-acetylneuraminyl-2,3-alpha-D-galactosyl-1,4-beta-D-glucosylceramide
Source tissue: blood plasma (group O)
pH optimum: 7.5 (with fetuin as acceptor)
pH range: 5.8-9.5 (about half-maximal activity at pH 5.8 and 9.5)

Malagolini, N.; Dall'Olio, F.; Serafini-Cessi, F. UDP-GalNAc: NeuAc alpha 2,3Gal beta-R (GalNAc to Gal) beta 1,4-N-acetylgalactosaminyltransferase responsible for the Sda specificity in human colon carcinoma CaCo-2 cell line (1991), Biochem. Biophys. Res. Commun., 180, 681-686.
Organisms: Homo sapiens
Natural substrates and products: UDP-N-acetyl-D-galactosamine + alpha-N-acetylneuraminyl-(2->3)-beta-D-galactosyl-(1->4)-beta-D-glucosyl-(1<->1)-ceramide -> UDP + N-acetyl-beta-D-galactosaminyl-(1->4)-[alpha-N-acetylneuraminyl-(2->3)]-beta-D-galactosyl-(1->4)-beta-D-glucosyl-(1<->1)-ceramide (responsible for addition of the immunodominant sugar of the Sda-isto-blood-group determinant)
Substrates and products: UDP-N-acetyl-D-galactosamine + asialofetuin -> UDP + N-acetylgalactosaminylasialofetuin; UDP-N-acetyl-D-galactosamine + fetuin -> UDP + N-acetylgalactosaminylfetuin; UDP-N-acetyl-D-galactosamine + glycophorin -> UDP + N-acetylgalactosaminyl glycophorin (good acceptor); UDP-N-acetyl-D-galactosamine + human chorionic gonadotropin -> UDP + N-acetylgalactosaminyl human chorionic gonadotropin; UDP-N-acetyl-D-galactosamine + NeuAcalpha(2-3)Galbeta(1-4)Glc -> UDP + GalNAcbeta(1-4)(NeuAcalpha(2-3))Galbeta(1-4)Glc (strictly requires the presence of sialic acid in alpha-2,3-linkage to subterminal galactose)
Metals and ions: Mn2+ (optimal concentration is 10 mM)
Activators (+): Triton X-100 (activation)
Source tissue: Caco-2 cell; large intestine (colon mucosa or colon carcinoma cell line CaCo-2, not in cell lines SW-948, SW-948FL, SW-480, SW-48, SW-1417, COLO-205, LOVO or HT-29)
pH optimum: 7.5
Application: analysis (the enzyme is a marker of the colonic cell maturation)

Morton, J.A.; Pickles, M.M.; Vanhegan, R.I. The Sda antigen in the human kidney and colon (1988), Immunol. Invest., 17, 217-224.
Organisms: Homo sapiens
Substrates and products: UDP-N-acetyl-D-galactosamine + NeuAcalpha(2-3)Galbeta(1-4)Glc -> UDP + GalNAcbeta(1-4)(NeuAcalpha(2-3))Galbeta(1-4)Glc
Source tissue: kidney

Malagolini, N.; Dall'Olio, F.; Guerrini, S.; Serafini-Cessi, F. Identification and characterization of the Sda beta1,4-N-acetylgalactosaminyltransferase from pig large intestine (1994), Glycoconj. J., 11, 89-95.
Organisms: Homo sapiens, Rattus norvegicus, Sus scrofa
Natural substrates and products: UDP-N-acetyl-D-galactosamine + alpha-N-acetylneuraminyl-(2->3)-beta-D-galactosyl-(1->4)-beta-D-glucosyl-(1<->1)-ceramide -> UDP + N-acetyl-beta-D-galactosaminyl-(1->4)-[alpha-N-acetylneuraminyl-(2->3)]-beta-D-galactosyl-(1->4)-beta-D-glucosyl-(1<->1)-ceramide [Homo sapiens, Sus scrofa]
Substrates and products: the enzyme strictly recognizes the NeuAcalpha2,3Galbeta terminal sequence of N- and O-linked oligosaccharides bound to glycoproteins [Sus scrofa]; UDP-N-acetyl-D-galactosamine + alpha1-acid glycoprotein -> UDP + N-acetylgalactosaminyl-alpha1-acid glycoprotein [Homo sapiens, Sus scrofa]; UDP-N-acetyl-D-galactosamine + asialofetuin -> UDP + N-acetylgalactosaminylasialofetuin [Homo sapiens, Sus scrofa]; UDP-N-acetyl-D-galactosamine + fetuin -> UDP + N-acetylgalactosaminylfetuin [Homo sapiens, Sus scrofa]; UDP-N-acetyl-D-galactosamine + human chorionic gonadotropin -> UDP + N-acetylgalactosaminyl human chorionic gonadotropin [Homo sapiens, Sus scrofa]; UDP-N-acetyl-D-galactosamine + NeuAcalpha(2-3)Galbeta(1-4)Glc -> UDP + GalNAcbeta(1-4)(NeuAcalpha(2-3))Galbeta(1-4)Glc [Homo sapiens, Sus scrofa]; UDP-N-acetyl-D-galactosamine + NeuAcalpha(2-3)Galbeta(1-4)GlcNAc -> UDP + GalNAcbeta(1-4)(NeuAcalpha(2-3))Galbeta(1-4)Glc [Sus scrofa]; UDP-N-acetyl-D-galactosamine + NeuAcalpha(2-3)Galbeta(1-4)GlcNAc -> UDP + GalNAcbeta(1-4)(NeuAcalpha(2-3))Galbeta(1-4)Glc (i.e. 3'-sialyllactosamine) [Homo sapiens]
Metals and ions: Mn2+ [Homo sapiens]; Mn2+ (required) [Sus scrofa]
Activators (+): n-octylglucoside (20-30% enhancement of activity with the proteins that behave as good acceptors: fetuin, alpha1-glycoprotein and human chorionic gonadotropin. 3fold enhancement of activity of the poor acceptor glycophorin) [Sus scrofa]; Triton X-100 (0.5%, 2fold increment in activity) [Homo sapiens]
Inhibitors (-): Triton X-100 [Homo sapiens]; Triton X-100 (0.5%, inhibition) [Sus scrofa]
Localisation: microsome [Sus scrofa]; soluble (large amounts of the enzyme is released in soluble form, particularly when CaCo-2 cells are maintained in culture for more than 3 weeks in order to ensure an higher degree of enterocyte differentiation) [Sus scrofa]
Source tissue: cecum [Homo sapiens, Rattus norvegicus, Sus scrofa]; large intestine [Homo sapiens, Sus scrofa]; proximal colon [Homo sapiens, Sus scrofa]
pH optimum: 7.4 [Sus scrofa]
Storage: -20 C, microsomal fraction, 1 year without significant loss of activity [Sus scrofa]
Purification: partial [Sus scrofa]

Serafini-Cessi, F.; Malagolini, N.; Guerrini, S.; Turrini, I. A soluble form of Sda-beta1,4-N-acetylgalactosaminyltransferase is released by differentiated human colon carcinoma CaCo-2 cells (1995), Glycoconj. J., 12, 773-779.
Organisms: Homo sapiens
Natural substrates and products: UDP-N-acetyl-D-galactosamine + alpha-N-acetylneuraminyl-(2->3)-beta-D-galactosyl-(1->4)-beta-D-glucosyl-(1<->1)-ceramide -> UDP + N-acetyl-beta-D-galactosaminyl-(1->4)-[alpha-N-acetylneuraminyl-(2->3)]-beta-D-galactosyl-(1->4)-beta-D-glucosyl-(1<->1)-ceramide (enzymic activity correlates with the degree of enterocytic differentiation)
Substrates and products: the enzyme strictly requires the presence in acceptors of NeuAc in alpha2,3-linkage to subterminal galactose; UDP-N-acetyl-D-galactosamine + asialofetuin -> UDP + N-acetylgalactosaminylasialofetuin; UDP-N-acetyl-D-galactosamine + di-sialyl-lacto-N-tetraose -> UDP + N-acetylgalactosaminyl-di-sialyl-lacto-N-tetraose; UDP-N-acetyl-D-galactosamine + fetuin -> UDP + N-acetylgalactosaminylfetuin; UDP-N-acetyl-D-galactosamine + NeuAcalpha(2-3)Galbeta(1-4)Glc -> UDP + GalNAcbeta(1-4)(NeuAcalpha(2-3))Galbeta(1-4)Glc; UDP-N-acetyl-D-galactosamine + NeuAcalpha(2-3)Galbeta(1-4)GlcNAc -> UDP + GalNAcbeta(1-4)(NeuAcalpha(2-3))Galbeta(1-4)Glc
KM: 0.064 mM for UDP-N-acetylgalactosamine; 0.222 mM for fetuin
Source tissue: Caco-2 cell (enzymic activity correlates with the degree of enterocytic differentiation); large intestine

Nguyen, H.H.; Jayasinha, V.; Xia, B.; Hoyte, K.; Martin, P.T. Overexpression of the cytotoxic T cell GalNAc transferase in skeletal muscle inhibits muscular dystrophy in mdx mice (2002), Proc. Natl. Acad. Sci. USA, 99, 5616-5621.
Organisms: Mus musculus
Natural substrates and products: UDP-N-acetyl-D-galactosamine + alpha-N-acetylneuraminyl-(2->3)-beta-D-galactosyl-(1->4)-beta-D-glucosyl-(1<->1)-ceramide -> UDP + N-acetyl-beta-D-galactosaminyl-(1->4)-[alpha-N-acetylneuraminyl-(2->3)]-beta-D-galactosyl-(1->4)-beta-D-glucosyl-(1<->1)-ceramide (overexpression of the enzyme in skeletal muscles inhibits muscular dystrophy in mdx mice. The enzyme produces the terminal beta1,4GalNAc linkage on the cytotoxic T cell carbohydrate antigen which is also localized to the neuromuscular junction in adult animals)
Source tissue: skeletal muscle
Cloning: transgenic mice overexpress the enzyme in the skeletal muscle of mdx animals

Jayasinha, V.; Hoyte, K.; Xia, B.; Martin, P.T. Overexpression of the CT GalNAc transferase inhibits muscular dystrophy in a cleavage-resistant dystroglycan mutant mouse (2003), Biochem. Biophys. Res. Commun., 302, 831-836.
Organisms: Mus musculus
Protein: DGS654A transgenic line
Natural substrates and products: UDP-N-acetyl-D-galactosamine + alpha-N-acetylneuraminyl-(2->3)-beta-D-galactosyl-(1->4)-beta-D-glucosyl-(1<->1)-ceramide -> UDP + N-acetyl-beta-D-galactosaminyl-(1->4)-[alpha-N-acetylneuraminyl-(2->3)]-beta-D-galactosyl-(1->4)-beta-D-glucosyl-(1<->1)-ceramide (the enzyme can affect the post-translational processing of dystroglycan and the extent of muscular dystrophy even in muscles where the VIA4-1 antigen is not present)
Application: medicine (the enzyme can alter alpha dystroglycan glycosylation, either directly or indirectly, in ways that may be therapeutic even in congenital muscular dystrophies where the glycosylation of dystroglycan is abnormal)

Montiel, M.D.; Krzewinski-Recchi, M.A.; Delannoy, P.; Harduin-Lepers, A. Molecular cloning, gene organization and expression of the human UDP-GalNAc:Neu5Acalpha2-3Galbeta-R beta1,4-N-acetylgalactosaminyltransferase responsible for the biosynthesis of the blood group Sda/Cad antigen: evidence for an unusual extended cytoplasmic domain (2003), Biochem. J., 373, 369-379.
Organisms: Homo sapiens
Protein: B4GALNT2 (Q8NHY0) (short transkript; expression in COS-7 cells)
Natural substrates and products: involved in formation of blood group Sda/CAD antigen
Substrates and products: analysis of acceptor substrate specificity, no substrate: ganglioside GM3, 3-sulfolactose, 3-O-methylcarboxyllactose; UDP-N-acetyl-D-galactosamine + alpha(2-3)-sialylated glycoprotein -> UDP + GalNAc-beta(1-4)(Neu5Ac(2-3))Gal-beta-1-protein; UDP-N-acetyl-D-galactosamine + fetuin -> UDP + ?; UDP-N-acetyl-D-galactosamine + Neu5Ac-alpha(2-3)Gal-beta(1-3)GlcNAc-beta-1-O-benzyl -> UDP + ?
KM: 0.11 mM for UDP-N-acetyl-D-galactosamine (pH 6.2, 37°C); 0.38 mM for Neu5Ac-alpha(2-3)Gal-beta(1-3)GlcNAc-beta-1-O-benzyl (pH 6.2, 37°C); 0.94 mM for fetuin (pH 6.2, 37°C)
Localisation: membrane
Source tissue: detected in various amounts in all cell types studied

Lo Presti, L.; Cabuy, E.; Chiricolo, M.; Dall'Olio, F. Molecular cloning of the human beta1,4N-acetylgalactosaminyltransferase responsible for the biosynthesis of the Sda histo-blood group antigen: The sequence predicts a very long cytoplasmic domain (2003), J. Biochem., 134, 675-682.
Organisms: Homo sapiens
Protein: B4GALNT2 (Q8NHY0)
Source tissue: Caco-2 cell (colon carcinoma cell); colon (high levels of enzyme in normal colonic mucosa); other cell lines than differentiated Caco2 cells or normal colonic mucosa show low level of enzyme
Post-translational modification: no glycoprotein (contains no potential N-glycosylation sites)
Subunits: protein has a typical type II glycosyltransferase organization and a 67 amino acid cytoplasmic tail
Names used: beta4GalNAc-T

Wang, H.R.; Hsieh, C.Y.; Twu, Y.C.; Yu, L.C. Expression of the human Sda beta-1,4-N-acetylgalactosaminyltransferase II gene is dependent on the promoter methylation status (2008), Glycobiology, 18, 104-113.
Organisms: Homo sapiens
Protein: B4GALNT2 (Q8NHY0)
Natural substrates and products: UDP-N-acetyl-D-galactosamine + NeuAcalpha(2-3)Galbeta(1-4)Glc -> UDP + GalNAcbeta(1-4)(NeuAcalpha(2-3))Galbeta(1-4)Glc (responsible for the final step in the formation of the Sda/Cad antigenic epitopes, Sd(alpha) beta4GalNAcT-II mRNA transcript is drastically reduced in oncogenetic processes in gastrointestinal tissues)
Source tissue: Caco-2 cell; Colo-205 cell; HTC-116 cell; KATO-III cell; MiaPaCa-2 cell; SW-1417 cell; SW-48 cell; SW-480 cell; SW-948 cell
Names used: beta-1,4-N-acetylgalactosyltransferase II; beta4GalNAcT-II; the short- and long-form human Sd(alpha) beta4GalNAcT-II transcripts are composed of different exon 1, exon 1S, and exon 1L; Sd(alpha) beta4GalNAcT-II

Martin, P.T.; Xu, R.; Rodino-Klapac, L.R.; Oglesbay, E.; Camboni, M.; Montgomery, C.L.; Shontz, K.; Chicoine, L.G.; Clark, K.R.; Sahenk, Z.; Mendell, J.R.; Janssen, P.M. Overexpression of Galgt2 in skeletal muscle prevents injury resulting from eccentric contractions in both mdx and wild-type mice (2009), Am. J. Physiol. Cell Physiol., 296, C476-C488.
Organisms: Mus musculus
Substrates and products: UDP-N-acetyl-D-galactosamine + alpha-N-acetylneuraminyl-(2->3)-beta-D-galactosyl-(1->4)-beta-D-glucosyl-(1<->1)-ceramide -> UDP + N-acetyl-beta-D-galactosaminyl-(1->4)-[alpha-N-acetylneuraminyl-(2->3)]-beta-D-galactosyl-(1->4)-beta-D-glucosyl-(1<->1)-ceramide
Source tissue: skeletal muscle
Application: medicine (Galgt2 overexpression inhibits muscular dystrophy in old dystrophic muscles and may have therapeutic impact in many types of muscle injury)
Names used: CT GalNAc transferase; cytotoxic T cell GalNAc transferase; Galgt2; UDP-GalNAc:beta1,4-N-acetylgalactosaminyltransferase